Kinetic measurements of one enzymatic reaction
Homo sapiens: pyridoxal phosphatase (EC 3.1.3.74).
  forward direction; pH 7.4, 37 °C; Km(N-(5-Phospho-4-pyridoxyl)ethanolamine) 7.86e-05 ± 9.4e-07 M, Vmax/Km(N-(5-Phospho-4-pyridoxyl)ethanolamine) 1000 s^-1 g^-1, concentration(Phosphate) 5e-06 to 8e-05 M, concentration(unknown compound) 2e-05 to 0.00016 mg/ml, Vmax 1.567e-05 ± 1.167e-06 mol s^-1 g^-1

Reaction: H2O + N-(5-Phospho-4-pyridoxyl)ethanolamine <-> Phosphate + 4-Pyridoxylethanolamine (SABIO-RK)